MNXR111703: ATP:D-fructosyl-L-lysine 6-phosphotransferase

Reaction: N(6)-(D-fructosyl)-L-lysine (MNXM1742) + ATP (MNXM3) = N(6)-(6-phospho-D-fructosyl)-L-lysine (MNXM1924) + H(+) (MNXM1) + ADP (MNXM40333)
Mass and charge balanced.
Compounds:
- N(6)-(D-fructosyl)-L-lysine (MNXM1742; chebi:61393), C12H25N2O7, charge 1, SMILES [NH3+][C@@H](CCCC[NH2+]CC(=O)[C@@H](O)[C@H](O)[C@H](O)CO)C(=O)[O-]
- ATP (MNXM3; chebi:30616), C10H12N5O13P3, charge -4, SMILES NC1=NC=NC2=C1N=CN2[C@@H]1O[C@H](COP(=O)([O-])OP(=O)([O-])OP(=O)([O-])[O-])[C@@H](O)[C@H]1O
- N(6)-(6-phospho-D-fructosyl)-L-lysine (MNXM1924; chebi:61392), C12H24N2O10P, charge -1, SMILES [NH3+][C@@H](CCCC[NH2+]CC(=O)[C@@H](O)[C@H](O)[C@H](O)COP(=O)([O-])[O-])C(=O)[O-]
- H(+) (MNXM1; mnx:PROTON), H, charge 1, SMILES [H+]
- ADP (MNXM40333; chebi:456216), C10H12N5O10P2, charge -3, SMILES NC1=NC=NC2=C1N=CN2[C@@H]1O[C@H](COP(=O)([O-])OP(=O)([O-])[O-])[C@@H](O)[C@H]1O
EC numbers: 2.7.1.-; 2.7.1.218 (fructoselysine 6-kinase)

The same reaction in each source database:
- KEGG R08124 (ATP:D-fructosyl-L-lysine 6-phosphotransferase): Fructoselysine + ATP <=> Fructoselysine 6-phosphate + ADP
- MetaCyc RXN0-962: ATP + N6-(1-deoxy-D-fructos-1-yl)-L-lysine => ADP + N6-(1-deoxy-6-O-phospho-D-fructos-1-yl)-L-lysine + H+
- Rhea 28378: N(6)-(D-fructosyl)-L-lysine + ATP = N(6)-(6-phospho-D-fructosyl)-L-lysine + ADP + H(+)
- SABIO-RK 15272: ATP + epsilon-Fructoselysine = ADP + Fructoselysine 6-phosphate
- ModelSEED rxn11510 (R08124): ATP + fructoselysine = ADP + H+ + Fructoselysine 6-phosphate
